[DsbD protein]-disulfide (cpd42978) in ModelSEED biochemistry

Formed in:
- trdox + [DsbD protein]-dithiol <=> thioredoxin-dithiol + [DsbD protein]-disulfide (rxn55089)
Consumed in:
- Protein dithiol + [DsbD protein]-disulfide <=> Protein disulfide + [DsbB protein]-dithiol (rxn55090)